# Zur regulon

Organism: Bacteroides stercoris ATCC 43183
Source: RegPrecise 3
Regulator type: Transcription factor
Regulation mode: repressor
Size: 5 genes in 2 operons
Method: comparative genomics reconstruction; positions are relative to the first gene's start codon

Regulated operons:
- czcB-czcA-czcC. Site: ATGCAACCCGGTTGCAC at -70 (score 5.7). Genes: czcB (BACSTE_03132): Zinc efflux system, CzcB protein; czcA (BACSTE_03133): Zinc efflux system, CzcA protein; czcC (BACSTE_03134): Zinc efflux system, CzcC protein.
- zntA-zur. Site: TTGCAACCTGGTTGCAT at -56 (score 6.1). Genes: zntA (BACSTE_01593): Zinc-regulated zinc transporting ATPase ZntA; zur (BACSTE_01592): Zinc homeostasis transcriptional regulator Zur, Fur family.

Biological process: Zinc homeostasis
Effector: Zinc ion, (Zn2+)
Regulator family: FUR
Regulator locus tag: BACSTE_01592
Regulog: Zur - Bacteroidaceae
